Pathway: coenzyme A biosynthesis
Organism: Methanococcus maripaludis (strain DSM 14266 / JCM 13030 / NBRC 101832 / S2 / LL)

Class: Cofactor biosynthesis

Member: GTP-dependent dephospho-CoA kinase, gene MMP0442, UniProt Q6M030, EC 2.7.1.237
  3'-dephospho-CoA + GTP = GDP + CoA + H(+) [RHEA:61156]
  Evidence for the pathway: by sequence model
Member: Probable L-tyrosine/L-aspartate decarboxylase, gene mfnA (MMP0131), UniProt Q6M0Y7, EC 4.1.1.11, 4.1.1.25
  L-tyrosine + H(+) = tyramine + CO2 [RHEA:14345]
  L-aspartate + H(+) = beta-alanine + CO2 [RHEA:19497]
  Cofactors: pyridoxal 5'-phosphate
  Function: Catalyzes the decarboxylation of L-tyrosine to produce tyramine for methanofuran biosynthesis. Can also catalyze the decarboxylation of L-aspartate to produce beta-alanine for coenzyme A (CoA) biosynthesis.
  Evidence for the pathway: by sequence model
